Caption: Metabolic pathway diagram showing amino acid metabolism over the time course for P. gingivalis alone. Each dot represents a comparison of a time point in the course to the T = 1 control, reading from left to right starting with 5 min. Red indicates higher levels, green lower levels, and gray no significant change. Full details for each Pg ORF can be found in Tables –.
Paper: Insights into Dynamic Polymicrobial Synergy Revealed by Time-Coursed RNA-Seq. Erik L. Hendrickson, et al. Front Microbiol. 2017;8:261. PMC5329018, F2
Pathway figure: Metabolic pathway diagram showing amino acid metabolism over the time course for P
